Enzyme: Transferred to 1.3.8.16
EC 1.3.99.24
Class: Oxidoreductases > Acting on the CH-CH group of donors > With unknown physiological acceptors

Comment:
Transferred entry: 2-amino-4-deoxychorismate dehydrogenase. Now EC 1.3.8.16, 2-amino-4-deoxychorismate dehydrogenase

History:
EC 1.3.99.24 created 2008, deleted 2020
